starch degradation V (MetaCyc pathway; reactions matched in BKMS-react)

- glycogen phosphorylase (EC 2.4.1.1) [Homo sapiens PYGB, PYGL, PYGM; Mus musculus Pygb, Pygl, Pygm; Saccharomyces cerevisiae S288C GPH1; Escherichia coli K-12 glgP, malP; Arabidopsis thaliana PHS1, PHS2; Bacillus subtilis subsp. subtilis str. 168 glgP]: [(1->4)-alpha-D-glucosyl]n + phosphate = [(1->4)-alpha-D-glucosyl]n-1 + alpha-D-glucose 1-phosphate
   note: Any one of debranching enzymes ([KO:K01196 K02438 K01200 K00705 K22451]) is required.; natural substrates
   ids: KEGG R01821,R02111,R06050,R06185; MetaCyc RXN-12171,RXN0-5184; SABIO-RK 2101; BRENDA BR44131,BS321850,BS321851,BS321852,BS389786
-  (EC 3.2.1); alpha-amylase (EC 3.2.1.1) [Homo sapiens AMY1A, AMY1B, AMY1C, AMY2B, AMY2A; Mus musculus Amy2a5, Amy1; Escherichia coli K-12 malS, amyA; Arabidopsis thaliana AMY1, AMY2, AMY3; Bacillus subtilis subsp. subtilis str. 168 amyE]; glucan 1,4-alpha-maltotriohydrolase (EC 3.2.1.116); pullulanase (EC 3.2.1.41) [Bacillus subtilis subsp. subtilis str. 168 amyX]: 3 starch + 2 H2O = 3 malto-oligosaccharides + D-glucose + maltose
   note: In this reaction |FRAME: Starch| is hydrolyzed to a mixture of maltodextrins (|FRAME: Maltodextrins|), |FRAME: MALTOSE| and |FRAME: D-Glucose| in the extracellular space.  Stoichiometric coefficients are undetermined.; natural substrates
   ids: MetaCyc RXN-12190; BRENDA BS380764,BS401912,BS401913
- 4-alpha-glucanotransferase (EC 2.4.1.25) [Homo sapiens AGL; Saccharomyces cerevisiae S288C GDB1; Escherichia coli K-12 malQ; Arabidopsis thaliana DPE1, DPE2]: maltodextrin + D-glucopyranose = maltodextrin + maltose
   note: natural substrates
   ids: MetaCyc RXN-12193
- phosphoglucosamine mutase (EC 5.4.2.10) [Escherichia coli K-12 glmM; Bacillus subtilis subsp. subtilis str. 168 glmM]; phosphoglucomutase (alpha-D-glucose-1,6-bisphosphate-dependent) (EC 5.4.2.2) [Homo sapiens PGM1, PGM2; Mus musculus Pgm1, Pgm2; Saccharomyces cerevisiae S288C PGM1, PGM2; Escherichia coli K-12 pgm; Arabidopsis thaliana At1g23190, At1g70730, PGMP; Bacillus subtilis subsp. subtilis str. 168 pgcA]; phosphoacetylglucosamine mutase (EC 5.4.2.3) [Homo sapiens PGM3; Mus musculus Pgm3; Saccharomyces cerevisiae S288C PCM1; Arabidopsis thaliana DRT101]; phosphoglucomutase (glucose-cofactor) (EC 5.4.2.5); phosphomannomutase (EC 5.4.2.8) [Homo sapiens PMM1, PMM2; Mus musculus Pmm1, Pmm2; Saccharomyces cerevisiae S288C SEC53; Escherichia coli K-12 manB; Arabidopsis thaliana PMM]: alpha-D-glucose 1-phosphate = D-glucose 6-phosphate
   note: natural substrates
   ids: KEGG R08639; MetaCyc PHOSPHOGLUCMUT-RXN,RXN-16999; SABIO-RK 12817,7674; BRENDA BR18,BS1162
Gene names in square brackets are Swiss-Prot proteins with that EC number.